# NADH-ubiquinone oxidoreductase chain 4 (gene ND4, UniProt Q45LU7, BMDBP00264)

Organism: Bos taurus
Type: enzyme
General function: Energy production and conversion
Specific function: Core subunit of the mitochondrial membrane respiratory chain NADH dehydrogenase (Complex I) that is believed to belong to the minimal assembly required for catalysis. Complex I functions in the transfer of electrons from NADH to the respiratory chain. The immediate electron acceptor for the enzyme is believed to be ubiquinone.

## Associated metabolites
Ubiquinol; QH2; NADH; Ubiquinone; Ubiquinol-6